Pathway: peptidoglycan biosynthesis
Organism: Pseudoalteromonas translucida (strain TAC 125)

Class: Cell wall biogenesis

Member: D-alanine--D-alanine ligase, gene ddl (PSHAa2502), UniProt Q3IFY2, EC 6.3.2.4
  2 D-alanine + ATP = D-alanyl-D-alanine + ADP + phosphate + H(+) [RHEA:11224]
  Cofactors: Mg(2+), Mn(2+)
  Location: Cytoplasm
  Evidence for the pathway: by sequence model
Member: Probable peptidoglycan glycosyltransferase FtsW, gene ftsW (PSHAa2505), UniProt Q3IG03, EC 2.4.99.28
  [GlcNAc-(1->4)-Mur2Ac(oyl-L-Ala-gamma-D-Glu-L-Lys-D-Ala-D-Ala)](n)-di-trans,octa-cis-undecaprenyl diphosphate + beta-D-GlcNAc-(1->4)-Mur2Ac(oyl-L-Ala-gamma-D-Glu-L-Lys-D-Ala-D-Ala)-di-trans,octa-cis-undecaprenyl diphosphate = [GlcNAc-(1->4)-Mur2Ac(oyl-L-Ala-gamma-D-Glu-L-Lys-D-Ala-D-Ala)](n+1)-di-trans,octa-cis-undecaprenyl diphosphate + di-trans,octa-cis-undecaprenyl diphosphate + H(+) [RHEA:23708]
  Location: Cell inner membrane; Multi-pass membrane protein
  Function: Peptidoglycan polymerase that is essential for cell division.
  Evidence for the pathway: by sequence model
Member: Phospho-N-acetylmuramoyl-pentapeptide-transferase, gene mraY (PSHAa2507), UniProt Q3IG01, EC 2.7.8.13
  UDP-N-acetyl-alpha-D-muramoyl-L-alanyl-gamma-D-glutamyl-meso-2,6-diaminopimeloyl-D-alanyl-D-alanine + di-trans,octa-cis-undecaprenyl phosphate = di-trans,octa-cis-undecaprenyl diphospho-N-acetyl-alpha-D-muramoyl-L-alanyl-D-glutamyl-meso-2,6-diaminopimeloyl-D-alanyl-D-alanine + UMP [RHEA:28386]
  Cofactors: Mg(2+)
  Location: Cell inner membrane; Multi-pass membrane protein
  Evidence for the pathway: by sequence model
Member: UDP-N-acetylglucosamine 1-carboxyvinyltransferase, gene murA (PSHAa2538), UniProt Q3IG20, EC 2.5.1.7
  phosphoenolpyruvate + UDP-N-acetyl-alpha-D-glucosamine = UDP-N-acetyl-3-O-(1-carboxyvinyl)-alpha-D-glucosamine + phosphate [RHEA:18681]
  Location: Cytoplasm
  Evidence for the pathway: by sequence model
Member: UDP-N-acetylenolpyruvoylglucosamine reductase, gene murB (PSHAa2914), UniProt Q3IJU8, EC 1.3.1.98
  UDP-N-acetyl-alpha-D-muramate + NADP(+) = UDP-N-acetyl-3-O-(1-carboxyvinyl)-alpha-D-glucosamine + NADPH + H(+) [RHEA:12248]
  Cofactors: FAD
  Location: Cytoplasm
  Evidence for the pathway: by sequence model
Member: UDP-N-acetylmuramate--L-alanine ligase, gene murC (PSHAa2503), UniProt Q3IFY1, EC 6.3.2.8
  UDP-N-acetyl-alpha-D-muramate + L-alanine + ATP = UDP-N-acetyl-alpha-D-muramoyl-L-alanine + ADP + phosphate + H(+) [RHEA:23372]
  Location: Cytoplasm
  Function: Cell wall formation.
  Evidence for the pathway: by sequence model
Member: UDP-N-acetylmuramoylalanine--D-glutamate ligase, gene murD (PSHAa2506), UniProt Q3IG02, EC 6.3.2.9
  UDP-N-acetyl-alpha-D-muramoyl-L-alanine + D-glutamate + ATP = UDP-N-acetyl-alpha-D-muramoyl-L-alanyl-D-glutamate + ADP + phosphate + H(+) [RHEA:16429]
  Location: Cytoplasm
  Evidence for the pathway: by sequence model
Member: UDP-N-acetylglucosamine--N-acetylmuramyl-(pentapeptide) pyrophosphoryl-undecaprenol N-acetylglucosamine transferase, gene murG (PSHAa2504), UniProt Q3IFY0, EC 2.4.1.227
  di-trans,octa-cis-undecaprenyl diphospho-N-acetyl-alpha-D-muramoyl-L-alanyl-D-glutamyl-meso-2,6-diaminopimeloyl-D-alanyl-D-alanine + UDP-N-acetyl-alpha-D-glucosamine = di-trans,octa-cis-undecaprenyl diphospho-[N-acetyl-alpha-D-glucosaminyl-(1->4)]-N-acetyl-alpha-D-muramoyl-L-alanyl-D-glutamyl-meso-2,6-diaminopimeloyl-D-alanyl-D-alanine + UDP + H(+) [RHEA:31227]
  Location: Cell inner membrane; Peripheral membrane protein; Cytoplasmic side
  Evidence for the pathway: by sequence model
